Chemotactic Two-Component Signal Transduction

Organism: Escherichia coli K-12 MG1655
Source: EcoCyc 27.1

Identifier: PWY0-1518
Synonyms: chemotaxis
Pathway class: Signal transduction pathways
Evidence: experimental
References: PMID 21076396, 31695195, 30674662, 34227665, 36624229, 3280143, 1326408

Summary:
E. coli movement is typically described as a random three-dimensional walk in which runs of movement in a straight line are punctuated by tumbles as the cell briefly stops and randomly reorients before moving off again. This swimming/tumbling behaviour results from alternating clockwise (tumbling behavior) and counterclockwise (straight swimming behavior) flagellar rotation. Chemotaxis is the ability of E. coli to move or 'swim' towards or away from specific chemical attractants and repellents and is achieved by regulating the probability of CW and CCW flagella rotation via a modified two-component signal transduction pathway - the chemotactic signal transduction pathway. Pathway components include the dual function histidine kinase CheA, the response regulators CheY and CheB, plus CheW, CheR, and the transmembrane receptor proteins.

CheA is a dual function cytoplasmic histidine kinase which, in conjunction with one of the transmembrane receptor proteins (the so-called methyl accepting chemotaxis proteins - Tsr, Tar, Trg or Tap) and a linker protein CheW, forms a ternery signalling complex (MCPI, MCPII, MCPIII or MCPIV). Ligands interact with the receptor proteins and affect the flow of phosphoryl groups from CheA to two response regulators - CheY and CheB - neither of these proteins are transcription factors unlike the majority of two-component response regulators in E. coli. CheY influences flagella rotation by direct binding to the FliM protein - a component of the flagella motor switch complex. CheY and phosphoCheY bind to FliM with different affinities and influence the direction of flagellar rotation. CheB is a methylesterase which, along with CheR methyltransferase takes part in a feedback loop that enables the pathway to adapt to background stimuli. 

E. coli also regulates its motility in response to energy demands (see Aerotactic Two-Component Signal Transduction System) and to changes in osmotic conditions. Regarding the latter, early studies demonstrated positive taxis towards optimum osmolarity and negative taxis from both high and low osmolarity [PMID 6339465, 3059348, 3076079, 2682648]. The chemotactic system is implicated in the response to osmotic conditions but the details remain unclear [PMID 16407109, 28874571]. Chemotaxis is important for colonization and niche segregation in the mouse gut [PMID 36624229].

Reviews: [PMID 9442881, 11295559, 16369945, 19379070, 20122866]

Steps:
1. ATP + chemotaxis protein CheA(L) => ADP + CheA(L) - phosphorylated (EC 2.7.13.2; RXN0-6542; location: cytosol)
   no enzyme is linked to this step in the database
2. protein-glutamate methylesterase/protein glutamine deamidase + CheA(L) - phosphorylated => CheB-Pasp + chemotaxis protein CheA(L) (RXN0-6547; location: cytosol)
   no enzyme is linked to this step in the database
3. chemotaxis protein CheY [cytosol] + CheA(L) - phosphorylated [cytosol] => CheY-Pasp [cytosol] + chemotaxis protein CheA(L) [cytosol] (EC 2.7.99; RXN0-6546)
   no enzyme is linked to this step in the database

Genes (3): cheY, cheB, cheA
